Organism: Homo sapiens

Regulation collected from pathway and interaction resources:
MAP3K3 (Mitogen-activated protein kinase kinase kinase 3) acts on [this gene product] [HINT, PhosphoPoint, SPIKE; PMID 14743216, 32707033, 17145710]
RAF1 (RAF proto-oncogene serine/threonine-protein kinase) acts on [this gene product] [HINT, HPRD, IntAct, PhosphoPoint, SPIKE; PMID 12620389, 37045861, 16189514]
MAP3K1 (Mitogen-activated protein kinase kinase kinase 1) acts on [this gene product] [PhosphoPoint, SPIKE; PMID 14743216, 17145710]
TBK1 (Serine/threonine-protein kinase TBK1) acts on [this gene product] [PhosphoPoint, SPIKE; PMID 14743216, 17145710]
Signalling regulators without a cited paper, each acts on [this gene product]: ATM [SPIKE]
Binding partners, no direction known: ATG10 [SPIKE; PMID 20562859]; ATG3 [SPIKE; PMID 20562859]; EIF2B2 [HPRD, SPIKE; PMID 16169070]; HNRNPA0 [HPRD, SPIKE; PMID 16169070]; HSPA8 [HPRD, SPIKE; PMID 10635329, 16189514]; MAPK6 [HINT, Lit-BM-17, SPIKE; PMID 26972000, 20936779]; PAFAH1B2 [HPRD, SPIKE; PMID 16169070]; PDCL [HINT, HuRI, IntAct; PMID 33961781, 37852256, 32296183]; TECPR1 [SPIKE; PMID 20562859]; XRCC6 [HPRD, SPIKE; PMID 15383276, 16713569]; ZNRD2 [HPRD, HuRI, IntAct, SPIKE; PMID 16189514, 32296183]

Intercellular roles and location: intracellular

Target: CCT3
Identifier: P49368
Protein name: T-complex protein 1 subunit gamma